Thyroid hormone synthesis, Decreased leads to Increased, Serum creatinine
Key event relationship 810, AOP-Wiki
Upstream event: Thyroid hormone synthesis, Decreased
Downstream event: Increased, Serum creatinine

Taxa (evidence): Sprague-Dawley, human

Part of:
- Kidney dysfunction by decreased thyroid hormone (AOP 128)